MNXR109342: R05131

Reaction: Pelletierine (MNXM5256) = N-Methylpelletierine (MNXM7573)
Not balanced or not checked.
Compounds:
- Pelletierine (MNXM5256; chebi:7952), C8H15NO, charge 0, SMILES CC(=O)CC1CCCCN1
- N-Methylpelletierine (MNXM7573; chebi:7321), C9H17NO, charge 0, SMILES CC(=O)CC1CCCCN1C

The same reaction in each source database:
- KEGG R05131: Pelletierine <=> N-Methylpelletierine
- ModelSEED rxn03480 (R05131): Pelletierine = N-Methylpelletierine
